Pathway: ubiquinone biosynthesis
Organism: Yersinia enterocolitica serotype O:8 / biotype 1B (strain NCTC 13174 / 8081)

Class: Cofactor biosynthesis

Member: 4-hydroxybenzoate octaprenyltransferase, gene ubiA (YE3858), UniProt A1JRU3, EC 2.5.1.39
  all-trans-octaprenyl diphosphate + 4-hydroxybenzoate = 4-hydroxy-3-(all-trans-octaprenyl)benzoate + diphosphate [RHEA:27782]
  Cofactors: Mg(2+)
  Location: Cell inner membrane; Multi-pass membrane protein
  Function: Catalyzes the prenylation of para-hydroxybenzoate (PHB) with an all-trans polyprenyl group. Mediates the second step in the final reaction sequence of ubiquinone-8 (UQ-8) biosynthesis, which is the condensation of the polyisoprenoid side chain with PHB, generating the first membrane-bound Q intermediate 3-octaprenyl-4-hydroxybenzoate.
  Evidence for the pathway: by sequence model
Member: Chorismate pyruvate-lyase, gene ubiC (YE3859), UniProt A1JRU5, EC 4.1.3.40
  chorismate = 4-hydroxybenzoate + pyruvate [RHEA:16505]
  Location: Cytoplasm
  Evidence for the pathway: by sequence model
Member: 3-octaprenyl-4-hydroxybenzoate carboxy-lyase, gene ubiD (YE0265), UniProt A1JIG1, EC 4.1.1.98
  a 4-hydroxy-3-(all-trans-polyprenyl)benzoate + H(+) = a 2-(all-trans-polyprenyl)phenol + CO2 [RHEA:41680]
  Cofactors: prenylated FMN, Mn(2+)
  Location: Cell membrane; Peripheral membrane protein
  Function: Catalyzes the decarboxylation of 3-octaprenyl-4-hydroxy benzoate to 2-octaprenylphenol, an intermediate step in ubiquinone biosynthesis.
  Evidence for the pathway: by sequence model
Member: Ubiquinone/menaquinone biosynthesis C-methyltransferase UbiE, gene ubiE (YE0256), UniProt A1JIF2, EC 2.1.1.163, 2.1.1.201
  a 2-demethylmenaquinol + S-adenosyl-L-methionine = a menaquinol + S-adenosyl-L-homocysteine + H(+) [RHEA:42640]
  a 2-methoxy-6-(all-trans-polyprenyl)benzene-1,4-diol + S-adenosyl-L-methionine = a 5-methoxy-2-methyl-3-(all-trans-polyprenyl)benzene-1,4-diol + S-adenosyl-L-homocysteine + H(+) [RHEA:28286]
  Function: Methyltransferase required for the conversion of demethylmenaquinol (DMKH2) to menaquinol (MKH2) and the conversion of 2-polyprenyl-6-methoxy-1,4-benzoquinol (DDMQH2) to 2-polyprenyl-3-methyl-6-methoxy-1,4-benzoquinol (DMQH2).
  Evidence for the pathway: by sequence model
Member: Ubiquinone biosynthesis O-methyltransferase, gene ubiG (YE1394), UniProt A1JLA0, EC 2.1.1.222, 2.1.1.64
  a 3-demethylubiquinol + S-adenosyl-L-methionine = a ubiquinol + S-adenosyl-L-homocysteine + H(+) [RHEA:44380]
  a 3-(all-trans-polyprenyl)benzene-1,2-diol + S-adenosyl-L-methionine = a 2-methoxy-6-(all-trans-polyprenyl)phenol + S-adenosyl-L-homocysteine + H(+) [RHEA:31411]
  Function: O-methyltransferase that catalyzes the 2 O-methylation steps in the ubiquinone biosynthetic pathway.
  Evidence for the pathway: by sequence model
Regulator: Probable protein kinase UbiB, gene ubiB (YE0258), UniProt A1JIF4, EC 2.7.-.-
  Location: Cell inner membrane; Single-pass membrane protein
  Function: Is probably a protein kinase regulator of UbiI activity which is involved in aerobic coenzyme Q (ubiquinone) biosynthesis.
